Reaction: Lysophosphatidylcholine (homo sapiens) (MNXM1108001) [side 1] = Lysophosphatidylcholine (homo sapiens) (MNXM1108001) [side 2]
Mass and charge balanced. Transport between compartments.

The same reaction in each source database:
- BiGG: Lysophosphatidylcholine (homo sapiens) [model boundary] = Lysophosphatidylcholine (homo sapiens) [extracellular]
- BiGG: Lysophosphatidylcholine (homo sapiens) [cytosol] = Lysophosphatidylcholine (homo sapiens) [extracellular]

Names: Lysophosphatidylcholine (homo sapiens) exchange; Lysophosphatidylcholine Transport

Source identifiers: BiGG EX_lpchol_hs_e, BiGG LPCHOLt
MetaNetX MNXR101130
